Glyoxylate cycle (PW002419)

Organism: Saccharomyces cerevisiae S288C
Source: YMDB

Reactions of these enzymes among the pathway's metabolites:
1. Oxalacetic acid + Acetyl-CoA + Water => Coenzyme A + Hydrogen Ion + Citric acid; enzyme: Citrate synthase, peroxisomal (CIT2)
2. Citric acid => water + cis-aconitic acid; enzyme: Aconitate hydratase, mitochondrial (ACO1)
3. cis-aconitic acid + water => D-threo-Isocitric acid; enzyme: Aconitate hydratase, mitochondrial (ACO1)
4. D-threo-Isocitric acid => Succinic acid + Glyoxylic acid; enzyme: Isocitrate lyase (ICL1)
5. Glyoxylic acid + Acetyl-CoA + water => Coenzyme A + hydron + (S)-Malic acid; enzyme: Malate synthase 1, glyoxysomal (MLS1), Malate synthase 2, glyoxysomal (DAL7)
6. Glyoxylic acid + Acetyl-CoA + water => hydron + Coenzyme A + (S)-malate(2-); enzyme: Malate synthase 1, glyoxysomal (MLS1), Malate synthase 2, glyoxysomal (DAL7)

Proteins:
Aconitate hydratase, mitochondrial (ACO1, YLR304C, P19414); Isocitrate lyase (ICL1, YER065C, P28240); Malate synthase 1, glyoxysomal (MLS1, YNL117W, P30952); Malate synthase 2, glyoxysomal (DAL7, YIR031C, P21826); Citrate synthase, peroxisomal (CIT2, YCR005C, P08679); Malate dehydrogenase, cytoplasmic (MDH2, YOL126C, P22133)

Metabolites:
Glyoxylic acid; Coenzyme A; Citric acid; NAD; NADH; Oxalacetic acid; (S)-Malic acid; Acetyl-CoA; Succinic acid; cis-aconitic acid; hydron; water; (S)-malate(2-); D-threo-Isocitric acid